Organism: Pseudomonas aeruginosa PAO1
Location: Cytoplasmic
General function: phosphorelay signal transduction system, regulation of transcription, DNA-templated
Specific function: DNA binding

Protein: probable two-component response regulator (PA2479)